The Type IV (Conjugal DNA-Protein Transfer or VirB) Secretory Pathway (IVSP) Family (TC 3.A.7) (part 1 of 2)
============================================================

Transporter Classification Database family. Class 3: Primary Active Transporters; subclass 3.A: P-P-bond-hydrolysis-driven transporters. 25 transport systems.

3.A.7.1.1  Conjugal DNA-protein transfer complexes. The VirB4 ATPase may mediate dislocation of the membrane-integrated VirB2 pilin (N- and C-termini out; cytoplasmic loop= residues 90-94 inside) during biogenesis of the Agrobacterium VirB/VirD4 type IV secretion system. VirB6 domains direct the ordered export of the DNA substrate through a type IV secretion System (Jakubowski et al. 2004).
Example: VirB complex of Agrobacterium tumefaciens VirB2 precursor VirB3 VirB4 VirB5 VirB6 VirB7 VirB8 VirB9 VirB10 VirB11 VirD4 TraG [α-proteobacteria]
Substrates: protein polypeptide chain
Proteins: virB2 (P05351) - Type IV secretion system pilin protein VirB2 - Agrobacterium tumefaciens (strain 15955) - 3 TMS; virB6 (P05356) - Type IV secretion system protein VirB6 - Agrobacterium tumefaciens (strain 15955) - 6 TMS; virB8 (P05357) - Type IV secretion system protein VirB8 - Agrobacterium tumefaciens (strain 15955) - 1 TMS; virB10 (P05359) - Type IV secretion system protein VirB10 - Agrobacterium tumefaciens (strain 15955) - 2 TMS - Cell inner membrane / Single-pass membrane protein; virB11 (P0A3F8) - Type IV secretion system ATPase VirB11 - Agrobacterium tumefaciens; virB3 (P0A3V8) - Type IV secretion system protein VirB3 - Agrobacterium tumefaciens - 1 TMS; virB4 (P0A3W0) - Type IV secretion system ATPase VirB4 - Agrobacterium tumefaciens - 2 TMS - Cytoplasm; virB5 (P0A3W2) - Type IV secretion system protein VirB5 - Agrobacterium tumefaciens; virB7 (P0A3W4) - Type IV secretion system outer membrane lipoprotein VirB7 - Agrobacterium tumefaciens - Cell outer membrane / Lipid-anchor; virB9 (P0A3W6) - Type IV secretion system protein VirB9 - Agrobacterium tumefaciens - Cell membrane / Peripheral membrane protein; virD4 (P13464) - Type IV secretion system-coupling protein VirD4 - Rhizobium rhizogenes (Agrobacterium rhizogenes) - 5 TMS - Cell membrane / Multi-pass membrane protein; traG (Q44360) - Conjugal transfer protein TraG - Agrobacterium tumefaciens - 5 TMS - Cell membrane / Multi-pass membrane protein
PMIDs: 2837739, 3281947, 2307685, 8799123, 2532360, 8655494, 11371529, 3185501, 8763954
Pfam: PF04956, PF05101, PF04610, PF04335, PF03524, PF03743, PF00437, PF03135, PF02534

3.A.7.2.1  Trw conjugation system of E. coli plasmid IncP. The hexameric form of TrwK is a catalytically active ATPase, much like the structurally related protein TrwB, the conjugative coupling protein (Arechaga et al, 2008), which is a structure-specific DNA-binding protein (Matilla et al., 2010)
Example: Trw conjugation system of E. coli plasmid R388 TrwL1 (like VirB2) TrwM (like VirB3) TrwK (like VirB4) TrwJ (like VirB5) TrwI (like VirB6) TrwH (like VirB7) TrwG (like VirB8) TrwF (like VirB9) TrwE (like VirB10) TrwD (like VirB11) TrwB (like TraG and VirD4) [γ-proteobacteria]
Substrates: protein polypeptide chain
Proteins: trwL (O50328) - Type IV secretion system pilin protein TrwL - Escherichia coli - 3 TMS - Host membrane / Multi-pass membrane protein; trwM (O50329) - Type IV secretion system protein TrwM - Escherichia coli - 1 TMS - Host membrane / Multi-pass membrane protein; trwK (O50330) - Type IV secretion system ATPase TrwK - Escherichia coli - Host membrane / Multi-pass membrane protein; trwJ (O50331) - Type IV secretion system protein TrwJ - Escherichia coli - 1 TMS - Host membrane / Multi-pass membrane protein; trwI (O50333) - Type IV secretion system protein TrwI - Escherichia coli - 7 TMS - Host membrane / Multi-pass membrane protein; trwH (O50334) - Type IV secretion system outer membrane lipoprotein TrwH - Escherichia coli - 1 TMS - Host membrane / Multi-pass membrane protein; trwG (O50335) - Type IV secretion system protein TrwG - Escherichia coli - 1 TMS - Host membrane / Multi-pass membrane protein; trwF (O50336) - Type IV secretion system protein TrwF - Escherichia coli - 1 TMS - Host membrane / Multi-pass membrane protein; trwE (O50337) - Type IV secretion system protein TrwE - Escherichia coli - 2 TMS - Host membrane / Multi-pass membrane protein; trwD (O50338) - Type IV secretion system ATPase TrwD - Escherichia coli - Host membrane / Multi-pass membrane protein; trwB (Q04230) - Type IV secretion system-coupling protein TrwB - Escherichia coli - 3 TMS - Membrane / Multi-pass membrane protein
Structures: 1E9R, 1E9S, 1GKI, 1GL6, 1GL7
PMIDs: 9325277, 16391056, 7022127, 3054482, 2038309, 8289274, 7929000, 11959558, 12533481
Pfam: PF04956, PF05101, PF03135, PF07996, PF04610, PF04335, PF03524, PF03743, PF00437

3.A.7.3.1  Pertussis toxin exporter. For consideration of the requirements for assembly, see Verma and Burns, 2007. β-proteobacteria Pertussis toxin exporter of Bordetella pertussis PtlA (like VirB2) PtlB (like VirB3) PtlC (like VirB4) PtlD (like VirB6) PtlI (like VirB7) PtlE (like VirB8) PtlF (like VirB9) PtlG (like VirB10) PtlH (like VirB11)
Substrates: toxin
Proteins: ptlA (Q45390) - Type IV secretion system protein PtlA - Bordetella pertussis (strain Tohama I / ATCC BAA-589 / NCTC 13251) - 3 TMS - Cell membrane / Multi-pass membrane protein; ptlB (Q45391) - Type IV secretion system protein PtlB - Bordetella pertussis (strain Tohama I / ATCC BAA-589 / NCTC 13251) - 1 TMS - Cell membrane / Single-pass membrane protein; ptlC (Q7VSX9) - Type IV secretion system protein PtlC - Bordetella pertussis (strain Tohama I / ATCC BAA-589 / NCTC 13251) - Cell membrane; Q91UR4 - PtlE aka VirB8 - Bordetella pertussis - 1 TMS; Q91UR6 - PtlG aka VirB10 - Bordetella pertussis - 1 TMS - Cell inner membrane / Multi-pass membrane protein; Q91UW6 - PtlH aka VirB11 - Bordetella pertussis - Cell inner membrane / Multi-pass membrane protein; Q91UX1 - PtlD aka VirB6 - Bordetella pertussis - 6 TMS - Cell inner membrane / Multi-pass membrane protein; virB9 (Q9RPX6) - Type IV secretion system protein VirB9 - Brucella suis biovar 1 (strain 1330) - 1 TMS - Cell inner membrane / Multi-pass membrane protein
PMIDs: 2873570, 8464913, 12910271, 7592424, 8606119, 10518754, 15322034, 3584073, 9916087, 12055285, 11812851, 10510235, 11830669, 12271122
Pfam: PF04956, PF05101, PF03135, PF04610, PF04335, PF03524, PF03743, PF00437

3.A.7.3.89  
Protein: ADZ10173.1

3.A.7.4.1  Trb proteins of Enterobacter aerogenes plasmid IncPγ-proteobacteriaTrb proteins of Enterobacter aerogenes plasmid IncP TrbC (like VirB2) TrbD (like VirB3) TrbE (like VirB4) TrbJ (like VirB5) TrbL (like VirB6) TrbK (like VirB7) TrbF (like VirB8) TrbG (like VirB9) TrbI (like VirB10) TrbB (like VirB11)
Substrates: protein polypeptide chain
Proteins: P71178 - TrbC - Enterobacter aerogenes (Aerobacter aerogenes) - 3 TMS - Cell inner membrane / Multi-pass membrane protein; P71179 - TrbD - Enterobacter aerogenes (Aerobacter aerogenes) - 2 TMS - Cell inner membrane / Multi-pass membrane protein; P71180 - TrbE - Enterobacter aerogenes (Aerobacter aerogenes) - 2 TMS - Cell inner membrane / Multi-pass membrane protein; P71181 - TrbF - Enterobacter aerogenes (Aerobacter aerogenes) - 1 TMS - Vacuole membrane / Peripheral membrane protein; P71182 - TrbG - Enterobacter aerogenes (Aerobacter aerogenes) - 1 TMS; P71184 - TrbI - Enterobacter aerogenes (Aerobacter aerogenes) - 2 TMS; P71185 - TrbJ - Enterobacter aerogenes (Aerobacter aerogenes) - 1 TMS - Vacuole membrane / Peripheral membrane protein; P71186 - TrbK - Enterobacter aerogenes (Aerobacter aerogenes); P71187 - TrbL - Enterobacter aerogenes (Aerobacter aerogenes) - 8 TMS; Q56469 - TrbB - Enterobacter aerogenes (Aerobacter aerogenes) - 1 TMS - Vacuole membrane / Peripheral membrane protein
PMIDs: 9753548, 8954881
Pfam: PF04956, PF05101, PF03135, PF07996, PF04610, PF04335, PF03524, PF03743, PF00437

3.A.7.4.2  P-type conjugal transfer system
Example: Conjugal transfer system of Ilyobacter polytropus TraG (620 aas; E3HE20) TrbB (310 aas; E3HE22) TrbC (106 aas; E3HE16) TrbD (85 aas; E3HE23) TrbE (804 aas; E3HE24) TrbF (227 aas; E3HE17) TrbG (274 aas; E3HE18) TrbI (364 aas; E3HE19) TrbJ (251 aas; E3HE25) TrbL (350 aas; E3HE26) Uncharacterized protein (117 aas; E3HE21) [Fusobacteria]
Substrates: protein polypeptide chain
Proteins: E3HE20 - TRAG family protein - Ilyobacter polytropus (strain DSM 2926 / CuHBu1) - 3 TMS; E3HE22 - P-type conjugative transfer ATPase TrbB - Ilyobacter polytropus (strain DSM 2926 / CuHBu1); E3HE16 - Conjugal transfer protein TrbC - Ilyobacter polytropus (strain DSM 2926 / CuHBu1) - 3 TMS; E3HE23 - Type IV secretory pathway TrbD protein - Ilyobacter polytropus (strain DSM 2926 / CuHBu1) - 2 TMS; E3HE18 - Conjugal transfer protein TrbG/VirB9/CagX - Ilyobacter polytropus (strain DSM 2926 / CuHBu1); E3HE19 - Conjugation TrbI family protein - Ilyobacter polytropus (strain DSM 2926 / CuHBu1) - 1 TMS; E3HE25 - Conjugal transfer/entry exclusion protein - Ilyobacter polytropus (strain DSM 2926 / CuHBu1) - 1 TMS; E3HE26 - P-type conjugative transfer protein TrbL - Ilyobacter polytropus (strain DSM 2926 / CuHBu1) - 7 TMS; E3HE21 - Uncharacterized protein - Ilyobacter polytropus (strain DSM 2926 / CuHBu1); E3HE24 - CagE, TrbE, VirB component of type IV transporter system, conserved region - Ilyobacter polytropus (strain DSM 2926 / CuHBu1) - 1 TMS; E3HE17 - Conjugal transfer protein - Ilyobacter polytropus (strain DSM 2926 / CuHBu1) - 1 TMS

3.A.7.5.1  LvhB proteins of Legionella pneumophila (De Buck et al., 2007)
Example: LvhB proteins of Legionella pneumophila LvhB2 (like VirB2) LvhB3 (like VirB3) LvhB4 (like VirB4) LvhB5 (like VirB5) LvhB6 (like VirB6) LvhB7 (like VirB7) LvhB8 (like VirB8) LvhB9 (like VirB9) LvhB10 (like VirB10) LvhB11(like VirB11) LvhD4 (like VirD4) (Q5ZW42) [γ-proteobacteria]
Substrates: protein polypeptide chain
Proteins: Q5ZW42 - LvhD4 aka VirD4 - Legionella pneumophila subsp. pneumophila (strain Philadelphia 1 / ATCC 33152 / DSM 7513) - 6 TMS; virB11 (Q9RLR3) - LvhB11 - Legionella pneumophila - Vacuole membrane / Peripheral membrane protein; AVR58_RS06365 (Q9RLR4) - LvhB10 - Legionella pneumophila - 1 TMS - Vacuole membrane / Peripheral membrane protein; virB9 (Q9RLR5) - LvhB9 - Legionella pneumophila - Vacuole membrane / Peripheral membrane protein; AVR58_RS06375 (Q9RLR6) - LvhB8 - Legionella pneumophila - 1 TMS; AVR58_RS06380 (Q9RLR7) - LvhB6 - Legionella pneumophila - 7 TMS; lvhB7 (Q9RLR9) - LvhB7 - Legionella pneumophila - Vacuole membrane / Peripheral membrane protein; AVR58_RS06395 (Q9RLS0) - LvhB5 - Legionella pneumophila - 1 TMS - Vacuole membrane / Peripheral membrane protein; AVR58_RS06400 (Q9RLS1) - LvhB4 - Legionella pneumophila - Vacuole membrane / Peripheral membrane protein; AVR58_RS06405 (Q9RLS2) - LvhB3 - Legionella pneumophila - 1 TMS - Vacuole membrane / Peripheral membrane protein; AVR58_RS06410 (Q9RLS3) - LvhB2 aka ENHD - Legionella pneumophila - 3 TMS - Vacuole membrane / Peripheral membrane protein
PMIDs: 10564519, 11923356, 15448271
Pfam: PF04956, PF05101, PF03135, PF07996, PF04610, PF04335, PF03524, PF03743, PF00437, PF02534

3.A.7.6.1  Tra proteins of plasmid Inc N (Escherichia coli)γ-proteobacteriaTra proteins of plasmid Inc N (Escherichia coli) TraM (like VirB2) TraA (like VirB3) TraB (like VirB4) TraC (like VirB5) TraD (like VirB6) TraN (like VirB7) TraE (like VirB8) TraO (like VirB9) TraF (like VirB10) TraG (like VirB11)
Substrates: protein polypeptide chain
Proteins: Q46696 - TraM - Escherichia coli - 3 TMS; Q46697 - TraA - Escherichia coli - 1 TMS - Vacuole membrane / Peripheral membrane protein; Q46698 - TraB - Escherichia coli; Q46699 - TraC - Escherichia coli; Q46701 - TraD - Escherichia coli - 6 TMS - Vacuole membrane / Peripheral membrane protein; Q46702 - TraN - Escherichia coli - Vacuole membrane / Peripheral membrane protein; Q46703 - TraE - Escherichia coli - 1 TMS - Vacuole membrane / Peripheral membrane protein; Q46704 - TraO - Escherichia coli - 1 TMS; Q46705 - TraF - Escherichia coli - 1 TMS; Q46706 - TraG - Escherichia coli - Vacuole membrane / Peripheral membrane protein
Structures: 3JQO, 3ZBI, 2YPW, 3ZBJ
PMIDs: 8029323, 7891554, 16820486, 15963296, 16027145
Pfam: PF04956, PF05101, PF03135, PF07996, PF04610, PF04335, PF03524, PF03743, PF00437

3.A.7.7.1  Trs DNA transfer protein complex of plasmid pGO1 of Staphylococcus aureus (Grohman et al., 2003)
Example: Trs proteins of Staphylococcus aureus plasmid pGO1 TrsA (B36891) TrsB (C36891) TrsC (D36891) TrsD (E36891) TrsE (F36891) TrsF (G36891) TrsG (H36891) TrsH (I36891) TrsI (A56976) TrsJ (B56976) TrsK (C56976) TrsL (D56976) TrsM (E56976) TrsN (A36891) TrsO (F56976) [Gram-positive bacteria (Firmicutes)]
Substrates: deoxyribonucleic acid
Proteins: Q07707 - TrsA - Staphylococcus aureus; Q07708 - TrsB - Staphylococcus aureus - 3 TMS; Q07709 - TrsC - Staphylococcus aureus - 2 TMS; Q07710 - TrsD - Staphylococcus aureus; Q07711 - TrsI - Staphylococcus aureus - Cell inner membrane / Multi-pass membrane protein; Q07712 - TrsJ - Staphylococcus aureus - 2 TMS; Q07713 - TrsK - Staphylococcus aureus; Q07714 - TrsL - Staphylococcus aureus - 6 TMS; Q07715 - TrsM - Staphylococcus aureus; Q07725 - TrsE - Staphylococcus aureus; Q07726 - TrsF - Staphylococcus aureus - 1 TMS; Q07727 - TrsG - Staphylococcus aureus - 1 TMS; Q07728 - TrsH - Staphylococcus aureus; Q52270 - TrsN - Staphylococcus aureus - Cell inner membrane / Multi-pass membrane protein; Q52273 - TrsO - Staphylococcus aureus
PMIDs: 7687249, 9721269, 8293996, 14645850, 16940133, 12111746, 8812784
Pfam: PF05257, PF01832, PF01131, PF01751, PF02534, PF00436

3.A.7.8.1  Competence system for DNA uptake (ComB) (Hofreuter et al., 2003; Karnholz et al., 2006). DNA uptake into the periplasm occurs preferentially at the poles. Transport into the cytoplasm depends on ComEC. Thus, DNA uptake may occur in a two step process (Stingl et al., 2010).
Example: ComB1-4 and ComB6-10 of Helicobacter pylori ComB1 (CAA10655) ComB2 (CAA10656) ComB3 (CAA10657) ComB4 (AAS03033) ComB6 (hp0037; Hp26695 genome) ComB7 (hp0038; Hp26695 genome) ComB8 (AAM03034) ComB9 (AAM03035) ComB10 (AAM03036) [ε-proteobacteria]
Substrates: deoxyribonucleic acid
Proteins: Q8RMY6 - VirB10 aka ComB10 - Helicobacter pylori (Campylobacter pylori) - 3 TMS; Q8RMY7 - VirB9 aka ComB9 - Helicobacter pylori (Campylobacter pylori) - 1 TMS - Cell inner membrane / Multi-pass membrane protein; Q8RMY8 - VirB8 aka ComB8 - Helicobacter pylori (Campylobacter pylori) - 1 TMS - Cell inner membrane / Multi-pass membrane protein; Q8RMY9 - VirB4 aka ComB4 - Helicobacter pylori (Campylobacter pylori) - Cell inner membrane / Multi-pass membrane protein; Q9R823 - ComB3 - Helicobacter pylori (Campylobacter pylori) - 3 TMS; Q9ZEK9 - ComB2 - Helicobacter pylori (Campylobacter pylori) - Cell inner membrane / Multi-pass membrane protein; Q9ZEL0 - ComB1 protein - Helicobacter pylori - 1 TMS - Cell membrane / Multi-pass membrane protein
PMIDs: 9663688, 12813069, 17942650
Pfam: PF03524, PF03743, PF03135, PF01580, PF04335

3.A.7.9.1  The Icm/Dot or Dot/Icm multicomponent protein secretion system. IcmS and IcmW form a complex that interacts with and may translocate substrate proteins (Ninio et al., 2005; De Buck et al., 2007; Cambronne and Roy, 2007). The crystal structure of the IcmR-IcmQ complex has been solved (Raychaudhury et al., 2009). Legionella pneumophila survives and replicates inside host cells by secreting ~300 effectors through the defective in organelle trafficking (Dot)/intracellular multiplication (Icm) type IVB secretion system (T4BSS). Ghosal et al. 2019, using electron cryotomography mapped the location of the core and accessory components of the Legionella core transmembrane subcomplex, revealing a well-ordered central channel that opens into a large, windowed secretion chamber with an unusual 13-fold symmetry. Immunofluorescence microscopy deciphered an early-stage assembly process that begins with the targeting of Dot/Icm components to the bacterial poles. Polar targeting of this T4BSS is mediated by two Dot/Icm proteins, DotU and IcmF, that are homologues of the T6SS membrane complex components TssL and TssM, suggesting that the Dot/Icm T4BSS is a hybrid system. Thus, the Dot/Icm complex assembles in an 'axial-to-peripheral' pattern (Ghosal et al. 2019). In situ structures of the Legionella Dot/Icm T4SS identify the DotA-IcmX complex as the gatekeeper for effector translocation (Yue et al. 2025).
Example: The Icm/Dot system of Legionella pneumophila IcmT1 (IM; like TraK) (AAU26538) IcmS (Cyt) (AAU26539) IcmR (Cyt) (AAU26540) IcmQ (Cyt) (AAU26541) IcmP/DotM (L Trb) (IM; like TrbA) (AAU26542) IcmO/DotL (IM; like TrbC and VirD4) (AAU26543) IcmN/DotK/LphA (peri) (AAU26544) IcmM/DotJ (IM) (AAU26545) IcmL/DotI (IM; like TraM) (AAU26546) IcmK/DotH (peri; like TraN) (AAU26547) IcmE/DotG (IM; like TraO and VirB10) (AAU26548) IcmG/DotF (IM; like TraP) (AAU26549) IcmC/DotE (IM; like TraQ) (AAU26550) IcmD/DotP (IM; like TraR) (AAU26551) IcmJ/DotN (Cyt; like TraT) (AAU26552) IcmB/DotB (Cyt; like TraU and VirB4) (AAU26553) IcmF (IM) (AAU26554) IcmH (IM) (AAU26555) IcmW (Cyt) (AAU28746) IcmX (peri; like TraW) (AAU28747) IcmV (IM; like TraX) (AAU28745) DotA (IM; like TraY) (AAK63144) DotB (Cyt; like TraJ and VirB11) (AAU28734) DotC (peri; like TraI) (AAU28733) DotD (peri; like TraH) (AAU28732) [γ-proteobacteria]
Substrates: protein polypeptide chain
Proteins: Q5ZS30 - IcmX aka IcmY - Legionella pneumophila subsp. pneumophila (strain Philadelphia 1 / ATCC 33152 / DSM 7513); icmW (Q5ZS31) - Type 4 adapter protein IcmW - Legionella pneumophila subsp. pneumophila (strain Philadelphia 1 / ATCC 33152 / DSM 7513) - Cell membrane / Single-pass membrane protein; Q5ZS32 - IcmV - Legionella pneumophila subsp. pneumophila (strain Philadelphia 1 / ATCC 33152 / DSM 7513) - 2 TMS; Q5ZS43 - DotB - Legionella pneumophila subsp. pneumophila (strain Philadelphia 1 / ATCC 33152 / DSM 7513); Q5ZS44 - DotC - Legionella pneumophila subsp. pneumophila (strain Philadelphia 1 / ATCC 33152 / DSM 7513); Q5ZS45 - DotD - Legionella pneumophila subsp. pneumophila (strain Philadelphia 1 / ATCC 33152 / DSM 7513) - 1 TMS - Cell membrane / Single-pass membrane protein; Q5ZYB4 - IcmF - Legionella pneumophila subsp. pneumophila (strain Philadelphia 1 / ATCC 33152 / DSM 7513); Q5ZYB5 - TphA aka ProP - Legionella pneumophila subsp. pneumophila (strain Philadelphia 1 / ATCC 33152 / DSM 7513) - 12 TMS; Q5ZYB6 - DotO aka IcmB - Legionella pneumophila subsp. pneumophila (strain Philadelphia 1 / ATCC 33152 / DSM 7513); dotN (Q5ZYB7) - Type 4 apparatus protein DotN - Legionella pneumophila subsp. pneumophila (strain Philadelphia 1 / ATCC 33152 / DSM 7513) - Cell membrane / Single-pass membrane protein; Q5ZYB8 - DotP aka IcmD - Legionella pneumophila subsp. pneumophila (strain Philadelphia 1 / ATCC 33152 / DSM 7513) - 2 TMS; Q5ZYB9 - DotE aka IcmC - Legionella pneumophila subsp. pneumophila (strain Philadelphia 1 / ATCC 33152 / DSM 7513) - 4 TMS - Cell membrane / Single-pass membrane protein; Q5ZYC0 - DotF aka IcmG - Legionella pneumophila subsp. pneumophila (strain Philadelphia 1 / ATCC 33152 / DSM 7513) - 1 TMS - Cell membrane / Single-pass membrane protein; Q5ZYC1 - DotG aka IcmE - Legionella pneumophila subsp. pneumophila (strain Philadelphia 1 / ATCC 33152 / DSM 7513) - 2 TMS - Cell membrane / Single-pass membrane protein; Q5ZYC2 - DotH aka IcmK - Legionella pneumophila subsp. pneumophila (strain Philadelphia 1 / ATCC 33152 / DSM 7513); Q5ZYC3 - DotI aka IcmL - Legionella pneumophila subsp. pneumophila (strain Philadelphia 1 / ATCC 33152 / DSM 7513) - 1 TMS - Cell membrane / Single-pass membrane protein; Q5ZYC4 - DotJ aka IcmM - Legionella pneumophila subsp. pneumophila (strain Philadelphia 1 / ATCC 33152 / DSM 7513) - 1 TMS; Q5ZYC5 - DotK aka LphA - Legionella pneumophila subsp. pneumophila (strain Philadelphia 1 / ATCC 33152 / DSM 7513) - 1 TMS - Cell membrane / Single-pass membrane protein; dotL (Q5ZYC6) - Type 4 coupling protein DotL - Legionella pneumophila subsp. pneumophila (strain Philadelphia 1 / ATCC 33152 / DSM 7513) - 1 TMS; dotM (Q5ZYC7) - Type 4 apparatus protein DotM - Legionella pneumophila subsp. pneumophila (strain Philadelphia 1 / ATCC 33152 / DSM 7513) - 3 TMS - Cell membrane / Single-pass membrane protein; Q5ZYC8 - IcmQ - Legionella pneumophila subsp. pneumophila (strain Philadelphia 1 / ATCC 33152 / DSM 7513); Q5ZYC9 - IcmR - Legionella pneumophila subsp. pneumophila (strain Philadelphia 1 / ATCC 33152 / DSM 7513) - Cell membrane / Single-pass membrane protein; icmS (Q5ZYD0) - Type 4 adapter protein IcmS - Legionella pneumophila subsp. pneumophila (strain Philadelphia 1 / ATCC 33152 / DSM 7513); Q5ZYD1 - IcmT - Legionella pneumophila subsp. pneumophila (strain Philadelphia 1 / ATCC 33152 / DSM 7513) - 1 TMS; Q8RMA7 - DotA - Legionella pneumophila
Structures: 3FXD, 3FXE, 3ADY, 4EYY, 5X1E, 5X90, 5XNB, 7BWK, 5X1H, 5X42, 6SZ9, 6EXA, 6EXB, 6EXC, 6EXD, 6EXE
PMIDs: 15448271, 11914343
Pfam: PF12608, PF09475, PF00691, PF11393, PF12293, PF03743, PF07690, PF06744, PF06761, PF11388, PF00437

3.A.7.10.1  The E. coli plasmid R64 IncI conjugation systemγ-proteobacteriaThe IncI conjugation system of plasmid R64 of E. coli TrbA (BAA78018) TrbB (BAA78019) TrbC (BAA78020) TraH (BAA77993) TraI (BAA77994) TraJ (BAA77995) TraK (BAA77996) TraL (BAA78000) TraM (BAA78001) TraN (BAA78002) TraO (BAA78003) TraP (BAA78004) TraQ (BAA78005) TraR (BAA78006) TraS (BAA78007) TraT (BAA78008) TraU (BAA78009) TraV (BAA78010) TraW (BAA78011) TraX (BAA78012) TraY (BAA78013)
Substrates: protein polypeptide chain
Proteins: Q56100 - TrbA protein - Plasmid R64 of E. coli - 5 TMS - Membrane / Multi-pass membrane protein; Q56101 - TrbB protein - Plasmid R64 of E. coli - 1 TMS - Membrane / Multi-pass membrane protein; Q56102 - TrbC aka Nucleotide-binding protein - Plasmid R64 of E. coli - 1 TMS - Membrane / Multi-pass membrane protein; Q7DJM1 - TraL protein - Plasmid R64 of E. coli - 1 TMS - Membrane / Multi-pass membrane protein; Q7DJM3 - TraJ aka Nucleotide-binding protein - Plasmid R64 of E. coli - 1 TMS - Membrane / Multi-pass membrane protein; Q7DJM4 - TraH aka Lipoprotein - Plasmid R64 of E. coli - Membrane / Multi-pass membrane protein; Q9R2H1 - TraN protein - Plasmid R64 of E. coli - Membrane / Multi-pass membrane protein; Q9R2H2 - TraM protein - Plasmid R64 of E. coli - 1 TMS - Membrane / Multi-pass membrane protein; Q9R2H4 - TraI aka Lipoprotein - Plasmid R64 of E. coli - Membrane / Multi-pass membrane protein; Q9WW99 - TraK protein - Plasmid R64 of E. coli - 1 TMS - Membrane / Multi-pass membrane protein
Structures: 3WZ3
PMIDs: 8626273, 1917882, 9393692, 9603870, 8300611, 8014987, 1848841, 9281491
Pfam: PF00437, PF11393, PF12293

3.A.7.11.1  The type IV β-proteobacterial DNA secretion system (non contact dependent) for natural transformation)
Example: DNA secretion system of Neisseria gonorrhoeae TraD (Q5EPC8) TraI (Q5EPC7) TraA (Q5EPC3) TraL (Q5EPC2) TraE (Q5EPC1) TraK (Q5EPC0) TraB (Q5EPB9) TraV (Q5EPB7) TraC (Q5EPB6) TrbI (Q5EPB4) TraW (Q5EPB3) TraU (Q5EPB2) TrbC (Q5EPB1) TraN (Q5EPA9) TraF (Q5EPA7) TraH (Q93NF2) TraG (Q5EPA5) DsbC (Q5K698) AtlA (O30554) ParA (Q5EP68) [β-proteobacteria]
Substrates: deoxyribonucleic acid
Proteins: O30554 - AtlA - Neisseria gonorrhoeae - Membrane / Multi-pass membrane protein; Q5EP68 - ParA - Neisseria gonorrhoeae - 1 TMS - Membrane / Multi-pass membrane protein; Q5EPA5 - TraG - Neisseria gonorrhoeae - 6 TMS - Membrane / Multi-pass membrane protein; Q5EPA7 - TraF - Neisseria gonorrhoeae - 1 TMS; Q5EPA9 - TraN - Neisseria gonorrhoeae - 5 TMS; Q5EPB1 - TrbC - Neisseria gonorrhoeae - 1 TMS; Q5EPB2 - TraU - Neisseria gonorrhoeae - 1 TMS; Q5EPB3 - TraW - Neisseria gonorrhoeae - 1 TMS - Membrane / Multi-pass membrane protein; Q5EPB4 - TrbI - Neisseria gonorrhoeae - 1 TMS - Membrane / Multi-pass membrane protein; Q5EPB6 - TraC - Neisseria gonorrhoeae; Q5EPB7 - TraV - Neisseria gonorrhoeae - 1 TMS; Q5EPB9 - TraB - Neisseria gonorrhoeae - 1 TMS; Q5EPC0 - TraK - Neisseria gonorrhoeae - 1 TMS; Q5EPC1 - TraE - Neisseria gonorrhoeae - 1 TMS - Membrane / Multi-pass membrane protein; Q5EPC2 - TraL - Neisseria gonorrhoeae - 1 TMS; Q5EPC3 - TraA - Neisseria gonorrhoeae - 2 TMS; Q5EPC7 - TraI - Neisseria gonorrhoeae; Q5EPC8 - TraD - Neisseria gonorrhoeae - 2 TMS; Q5K698 - DsbC - Neisseria gonorrhoeae - 1 TMS; Q93NF2 - TraH - Neisseria gonorrhoeae - 1 TMS - Membrane / Multi-pass membrane protein
PMIDs: 15752195, 11454218, 9364915
Pfam: PF07515, PF07514, PF07178, PF06586, PF03743, PF09676, PF10502, PF06834, PF09673, PF06986, PF06122, PF10411, PF00959

3.A.7.12.1  The Cag pathogenicity island (PAI) proteins (Kutter et al., 2008). CagD (Cag24) is essential for CagA translocation and maximal induction of interleukin-8 secretion (Cendron et al., 2009). It is required for a pro-inflammatory response and multiple cytoskeletal and gene regulatory effects in gastric epithelial cells. Its molecular properties are described in a review by Fischer (2011). Cag16 (CagM) (of unknown function and not dermonstrably homologous to proteins of type IV secretion systems in other bacteria) has 3-4 TMSs and is essential for CagA export. It may therefore be a core protein of the Cag complex (Ling et al. 2013).
Example: The Cag PAI proteins of Helicobacter pylori: Cag1 O25257 Cag2 ABO28051 Cag3 O25258 Cag4 (like VirD4) O25259 Cag5 O25260 Cag6 (like VirB10) O25261 Cag7 (like VirB9) O25262 Cag8 O25263 Cag9 (like VirB4) O25264 Cag10 O25265 Cag11 O25266 Cag12 P97245 Cag13 P97227 Cag14 O25268 Cag15 O25269 Cag16 O25270 Cag17 O25271 Cag18 O25272 Cag19 O25273 Cag20 O25274 Cag21 O25275 Cag22 O25276 Cag23 Q48252 Cag24 O25277 Cag25 O25278 [ε-proteobacteria]
Proteins: A4GMW0 - Cag2 - Helicobacter pylori (Campylobacter pylori) - Cell membrane / Lipid-anchor; O25257 - Cag1 - Helicobacter pylori (Campylobacter pylori) - 1 TMS - Membrane / Multi-pass membrane protein; O25258 - Cag3 - Helicobacter pylori (Campylobacter pylori); O25259 - Cag4 - Helicobacter pylori (Campylobacter pylori) - Membrane / Multi-pass membrane protein; O25260 - Cag5 - Helicobacter pylori (Campylobacter pylori) - 4 TMS; O25261 - Cag6 - Helicobacter pylori (Campylobacter pylori) - Membrane / Multi-pass membrane protein; O25262 - Cag7 - Helicobacter pylori (Campylobacter pylori) - 5 TMS; O25263 - Cag8 - Helicobacter pylori (Campylobacter pylori) - 1 TMS - Membrane / Multi-pass membrane protein; O25264 - Cag9 - Helicobacter pylori (Campylobacter pylori) - 12 TMS - Membrane / Multi-pass membrane protein; O25265 - Cag10 - Helicobacter pylori (Campylobacter pylori) - 1 TMS; O25266 - Cag11 - Helicobacter pylori (Campylobacter pylori) - 3 TMS; O25268 - Cag14 - Helicobacter pylori (Campylobacter pylori) - 2 TMS - Membrane / Multi-pass membrane protein; O25269 - Cag15 - Helicobacter pylori (Campylobacter pylori) - 2 TMS; O25270 - Cag16 - Helicobacter pylori (Campylobacter pylori) - Membrane / Multi-pass membrane protein; O25271 - Cag17 - Helicobacter pylori (Campylobacter pylori) - 1 TMS - Membrane / Multi-pass membrane protein; O25272 - Cag18 - Helicobacter pylori (Campylobacter pylori) - Membrane / Multi-pass membrane protein; O25273 - Cag19 - Helicobacter pylori (Campylobacter pylori) - 2 TMS; O25274 - Cag20 - Helicobacter pylori (Campylobacter pylori) - 1 TMS - Membrane / Multi-pass membrane protein; O25275 - Cag21 - Helicobacter pylori (Campylobacter pylori) - 1 TMS - Membrane / Multi-pass membrane protein; O25276 - Cag22 - Helicobacter pylori (Campylobacter pylori); O25277 - Cag24 - Helicobacter pylori (Campylobacter pylori) - 1 TMS - Membrane / Multi-pass membrane protein; O25278 - Cag25 - Helicobacter pylori (Campylobacter pylori) - 3 TMS; cagS (P97227) - CAG pathogenicity island protein 13 - Helicobacter pylori (strain ATCC 700392 / 26695) (Campylobacter pylori); cagT (P97245) - CAG pathogenicity island protein 12 - Helicobacter pylori (strain ATCC 700392 / 26695) (Campylobacter pylori) - 1 TMS; cagE (Q48252) - Type IV secretion system protein CagE - Helicobacter pylori (strain ATCC 700392 / 26695) (Campylobacter pylori) - 3 TMS
Structures: 2G3V, 3ZCI, 3ZCJ, 4CII, 4X5U, 6JHO, 6ODI, 5H3V, 6IQT, 6OEE
PMIDs: 9252185, 8825091, 8962108, 9593295, 17942650
Pfam: PF01464, PF02534, PF09053, PF07337, PF03743, PF03524, PF04335, PF03135, PF01396